Causal activity model. Organism: Danio rerio.

1. activity of shank3a [mutant phenotype: PMID 37391856]
   is causally upstream of or within social behavior [mutant phenotype: PMID 37391856]
2. activity of shank3a [mutant phenotype: PMID 37391856]
   is causally upstream of or within response to psychosocial stress [mutant phenotype: PMID 37391856]

Gene products: shank3a

Model: Social behavior enabled by shank3a Drer